Activation/Inactivation/Interconversion (MetaCyc pathway class)

ModelSEED biochemistry holds 284 reactions in this class.

Narrower classes: Activation; Gibberellin Degradation; Gibberellin Inactivation; Glucosinolate Activation; Inactivation; Indole-3-acetate Inactivation; Interconversions

Pathways whose reactions all fall in this class (57):
- abscisic acid degradation by glucosylation (4 reactions)
- acyl carrier protein activation (2 reactions)
- acyl carrier protein metabolism (4 reactions)
- afrormosin conjugates interconversion (5 reactions)
- aromatic  glucosinolate activation (5 reactions)
- biochanin A conjugates interconversion (7 reactions)
- brassinosteroids inactivation (11 reactions)
- cichoriin interconversion (2 reactions)
- daidzein conjugates interconversion (7 reactions)
- daphnin interconversion (3 reactions)
- diadinoxanthin and diatoxanthin interconversion (2 reactions)
- DIMBOA-glucoside activation (2 reactions)
- ecdysteroid metabolism (arthropods) (5 reactions)
- ethionamide activation (5 reactions)
- formononetin conjugates interconversion (7 reactions)
- genistein conjugates interconversion (7 reactions)
- geranyl acetate biosynthesis (2 reactions)
- gibberellin inactivation I (2β-hydroxylation) (10 reactions)
- gibberellin inactivation II (methylation) (4 reactions)
- gibberellin inactivation III (epoxidation) (15 reactions)
- glucosinolate activation (8 reactions)
- homocysteine and cysteine interconversion (3 reactions)
- indole glucosinolate activation (herbivore attack) (19 reactions)
- indole glucosinolate activation (intact plant cell) (17 reactions)
- indole-3-acetate activation I (2 reactions)
- indole-3-acetate activation II (9 reactions)
- indole-3-acetate biosynthesis V (bacteria and fungi) (1 reactions)
- indole-3-acetate inactivation I (6 reactions)
- indole-3-acetate inactivation II (6 reactions)
- indole-3-acetate inactivation III (7 reactions)
- indole-3-acetate inactivation IV (7 reactions)
- indole-3-acetate inactivation IX (8 reactions)
- indole-3-acetate inactivation V (4 reactions)
- indole-3-acetate inactivation VI (7 reactions)
- indole-3-acetate inactivation VII (8 reactions)
- indole-3-acetate inactivation VIII (9 reactions)
- indole-3-acetate inactivation VIII (10 reactions)
- isoniazid activation (2 reactions)
- jasmonoyl-L-isoleucine inactivation (8 reactions)
- long-chain fatty acid activation (7 reactions)
- maackiain conjugates interconversion (7 reactions)
- medicarpin conjugates interconversion (7 reactions)
- methyl indole-3-acetate interconversion (2 reactions)
- oleandomycin activation/inactivation (4 reactions)
- phenylethyl acetate biosynthesis (1 reactions)
- sulfate activation for sulfonation (3 reactions)
- superpathway of indole-3-acetate conjugate biosynthesis (17 reactions)
- tuberonate glucoside biosynthesis (6 reactions)
- UDP-α-D-galactose biosynthesis (3 reactions)
- UDP-α-D-galacturonate biosynthesis I (from UDP-D-glucuronate) (1 reactions)
- UDP-α-D-glucuronate biosynthesis (from UDP-glucose) (2 reactions)
- UDP-α-D-xylose biosynthesis (3 reactions)
- UDP-β-L-arabinose biosynthesis I (from UDP-α-D-xylose) (2 reactions)
- UDP-β-L-rhamnose biosynthesis (4 reactions)
- UDP-D-apiose biosynthesis (from UDP-D-glucuronate) (1 reactions)
- UDP-sugars interconversion (14 reactions)
- violaxanthin, antheraxanthin and zeaxanthin interconversion (12 reactions)